Metabolic pathways for bio-upcycling of ethylene glycol (EG), styrene, 1,4-butanediol (1,4-BDO), and adipic acid
Biotechnological Plastic Degradation and Valorization Using Systems Metabolic Engineering. Ga Hyun Lee, et al. Int J Mol Sci. 2023 Oct;24(20). PMC10607142, F4

Metabolic pathways for bio-upcycling of ethylene glycol (EG), styrene, 1,4-butanediol (1,4-BDO), and adipic acid. Each metabolic pathway for bio-upcycling is indicated by the color of the respective substrate box. Single reactions are denoted with a solid line, while multiple reactions are represented with a dashed line. 1: glycoaldehyde reductase; 2: glycolaldehyde dehydrogenase; 3: glycolate oxidase; 4: malate synthase; 5: styrene monooxygenase; 6: epoxide hydrolase; 7: alcohol dehydrogenase; 8: phenylacetaldehyde dehydrogenase; 9: styrene oxide isomerase; 10: phenylacetaldehyde dehydrogenase; 11: 4HB-CoA:CoA transferase; 12: PHA synthase; 13: acetyl-CoA acetyltransferase; 14: adipyl-CoA transferase; 15: carboxylic acid reductase; 16: transaminase.
